MNXR196049: reaction in the MetaNetX namespace

Reaction: malonyl-CoA + delphinidin 3-O-(6''-O-malonyl)-beta-D-glucoside + 4 H(+) = Delphinidin 3-O-3'',6''-O-dimalonylglucoside + CoA
Mass and charge balanced.
EC numbers: 2.3.1.-

The same reaction in each source database:
- KEGG R07886: Delphinidin 3-O-(6''-O-malonyl)-beta-D-glucoside + Malonyl-CoA <=> Delphinidin 3-O-3'',6''-O-dimalonylglucoside + CoA
